MetaCyc pathway: N-acetylglucosamine degradation I

3 reactions in ModelSEED biochemistry, ordered through shared intermediates.

1. rxn01484 | N-Acetyl-D-glucosamine-6-phosphate amidohydrolase | H2O + N-Acetyl-D-glucosamine 6-phosphate <=> Acetate + D-Glucosamine phosphate | EC 3.5.1.25
2. rxn15061 | D-glucosamine-6-phosphate aminohydrolase (ketol isomerizing) | H2O + D-Glucosamine phosphate <=> NH3 + beta-D-Fructose 6-phosphate | EC 3.5.99.6; dG'0 1.2 +/- 0.0 kcal/mol (openTECR)
3. rxn40734 | unnamed reaction | H2O + alpha-D-glucosamine 6-phosphate <=> NH3 + beta-D-Fructose 6-phosphate | EC 3.5.99.6; dG'0 1.2 +/- 0.0 kcal/mol (openTECR)

Classes: N-acetylglucosamine degradation; Chitin Degradation; Amine and Polyamine Degradation; Polysaccharide Degradation; Polymeric Compound Degradation; Sugar Derivative Degradation; Carboxylate Degradation; Carbohydrate Degradation; Secondary Metabolite Degradation; Degradation/Utilization/Assimilation

Contained in: N-acetylglucosamine degradation II; superpathway of N-acetylglucosamine, N-acetylmannosamine and N-acetylneuraminate degradation; chitin derivatives degradation; superpathway of N-acetylneuraminate degradation